Albafuran A
KEGG compound C08732
Also called: 4-((2E)-3,7-Dimethyl-2,6-octadienyl)-5-(6-hydroxy-2-benzofuranyl)-1,3-benzenediol

Properties:
Formula: C24H26O4
Exact mass: 378.1831
Mol weight: 378.46

Classification:
Phytochemical compounds > Flavonoids > Isoflavonoids > 2-Arylbenzofurans

Cross-references:
CAS: 84323-14-8
PubChem: 10925
ChEBI: 2543
KNApSAcK: C00002391
J-GLOBAL: J2.695.817B
